Relations of Homo sapiens LINC02558 in Comparative Toxicogenomics Database, through Pathway Commons

LINC02558 is affected by Aflatoxin B2 alpha [PMID 30157460].